Secondary metabolism

Organism: Oryza sativa
Source: Plant Reactome R-OSA-2744344; GO: secondary metabolite biosynthetic process (GO:0044550)

Part of: Metabolism and regulation
Contains the pathways:
- 6,7,4'-Trihydroxyisoflavone biosynthesis
- 9-LOX and 9-HPL pathway
- 13-LOX and 13-HPL pathway
- Anthocyanin biosynthesis (delphinidin 3-O-glucoside)
- Anthocyanin biosynthesis (pelargonidin 3-O-glucoside, cyanidin 3-O-glucoside)
- Calystegine biosynthesis
- Capsidiol biosynthesis
- Carotenoid biosynthesis
- Coumarin biosynthesis (via 2-coumarate)
- Crocetin biosynthesis
- Divinyl ether biosynthesis II (13-LOX)
- Ent-kaurene biosynthesis
- Flavonoid biosynthesis
- Galactosylcyclitol biosynthesis
- Gentiodelphin biosynthesis
- Geranylgeranyldiphosphate biosynthesis II (plastidic)
- Hydroxycinnamic acid serotonin amides biosynthesis
- Kievitone biosynthesis
- Lactucaxanthin biosynthesis
- Leucodelphinidin biosynthesis
- Leucopelargonidin and leucocyanidin biosynthesis
- Linear furanocoumarin biosynthesis
- Lycopene catabolism
- Maackiain biosynthesis
- Medicarpin biosynthesis
- Mevalonate pathway
- Momilactone biosynthesis
- Monoterpene biosynthesis
- Myo-inositol biosynthesis
- Oleoresin monoterpene volatiles biosynthesis
- Oleoresin sesquiterpene volatiles biosynthesis
- Oryzalexin A-F biosynthesis
- Oryzalexin S biosynthesis
- Oryzalide A biosynthesis
- Phaseic acid biosynthesis
- Phenylpropanoid biosynthesis, initial reactions
- Phenylpropanoid biosynthesis
- Phytic acid biosynthesis
- Phytocassane biosynthesis
- Phytyl-PP biosynthesis
- Pinobanksin biosynthesis
- Polyisoprenoid biosynthesis
- Proanthocyanidin biosynthesis from flavanols
- Pterocarpan biosynthesis
- Resveratrol biosynthesis
- Salicylate biosynthesis
- Secologanin and strictosidine biosynthesis
- Sterol biosynthesis
- Suberin biosynthesis
- Tricin biosynthesis
- UDP-N-acetylgalactosamine biosynthesis
- Wighteone and luteone biosynthesis

Members (sub-pathways included) (217): 4CL1, 4CL2, 4CL3, 4CL4, 4CL5, 4CLL1, 4CLL2, 4CLL3, 4CLL4, 4CLL5, 4CLL6, 4CLL7, 4CLL9, ANS1, ANS2, BGLU7, C4HL, CAD2, CHI, CHLP, CHS1, CHS2, CM-LOX1, CM-LOX2, COMT, CPS1, CPS4, CYP707A5, CYP707A7, CYP71Z6, CYP75B3, CYP75B4, CYP93G1, CYP99A2, F3H-1, GNA1, HCT1, HMG1, HMG3, IPK2, ITPK1, ITPK2, ITPK3, ITPK4, ITPK5, ITPK6, KS1, KSL10, KSL2, KSL4, KSL6, KSL7, KSL8, LOC4323880, LOC4324245, LOC4335190, LOC4341019, LOC4346902, LOC9268311, LOC9269416, LOC9270556, LOC9271601, LOC_OS01G13590.1, LOC_OS01G13600.1, LOC_OS01G44260.1, LOC_OS01G50050.1, LOC_OS01G50330.1, LOC_OS01G60450, LOC_OS02G04760.1, LOC_OS02G35870.1, LOC_OS02G41670, LOC_OS03G53950, LOC_OS03G59040, LOC_OS04G01470, LOC_OS04G14110, LOC_OS04G27760.1, LOC_OS04G31040, LOC_OS04G53830.1, LOC_OS04G54570, LOC_OS05G14800.1, LOC_OS05G34380, LOC_OS05G35290, LOC_OS05G43510, LOC_OS06G09240.1, LOC_OS06G41820, LOC_OS06G41830, LOC_OS07G05420.1, LOC_OS07G19130, LOC_OS07G19210, LOC_OS07G28110, LOC_OS07G28160, LOC_OS07G34170.1, LOC_OS07G35990, LOC_OS07G36040, LOC_OS07G36060, LOC_OS07G37970, LOC_OS07G37980.1, LOC_OS08G09370.1, LOC_OS08G29970.1, LOC_OS09G09230.1, LOC_OS09G20700, LOC_OS09G20720.1, LOC_OS09G20810, LOC_OS10G08980, LOC_OS10G39710, LOC_OS11G03900, LOC_OS11G18310, LOC_OS11G19700, LOC_OS11G25230, LOC_OS12G03720, LOC_OS12G41956.1, LOC_Os02g01920, LOC_Os02g02980, LOC_Os02g10880, LOC_Os02g39290, LOC_Os02g48650, LOC_Os03g02710, LOC_Os03g48160, LOC_Os04g52370, LOC_Os04g56230, LOC_Os05g14580, LOC_Os08g29910, LOC_Os09g34960, LOC_Os10g26110, LOC_Os11g04660, LOC_Os11g25060, LOC_Os12g01580, LOC_Os12g08070, LOC_Os12g09770, LOC_Os12g13800, LOC_Os12g33610, LOC_Os12g37320, LOC_Os12g37350, LPA1, NANMT1, Os01g0103600, Os01g0106300, Os01g0106400, Os01g0107700, Os01g0110400, Os01g0716400, Os01g0737800, Os02g0190600, Os02g0194700, Os02g0320300, Os02g0465400, Os02g0626400, Os02g0668100, Os03g0112900, Os03g0151600, Os03g0179900, Os03g0190100, Os03g0216700, Os03g0253100, Os03g0263600, Os03g0428200, Os03g0587000, Os04g0179200, Os04g0293800, Os04g0447100, Os04g0518100, Os04g0518400, Os04g0657100, Os05g0413400, Os05g0543400, Os06g0167400, Os06g0176200, Os06g0593200, Os06g0593800, Os06g0623700, Os07g0195400, Os07g0200700, Os07g0204900, Os07g0507300, Os07g0543600, Os07g0546000, Os07g0558100, Os07g0580900, Os07g0607700, Os07g0614000, Os08g0130900, Os08g0140500, Os08g0175000, Os08g0206900, Os08g0322600, Os08g0442200, Os08g0544900, Os09g0252100, Os09g0319800, Os09g0361500, Os09g0419200, Os09g0452900, Os09g0492700, Os09g0514400, Os10g0329300, Os10g0380800, Os10g0512400, Os10g0546600, Os11g0286400, Os11g0708900, Os12g0138800, Os12g0559200, Os12g0640600, P0034E02.42, PAL, PSY1, RINO1, SPS1, SPS2, SPS3, Smt1-1, Smt2-1, TDC1, TDC2, TYDC, ZB8, ZEP
Oryza sativa Indica Group genes: OsI_03019, OsI_05509, OsI_08038, OsI_20449, OsI_29384